Pathway figure: The interplay between AKT signaling and ARTD family members
Paper: Interplay between ADP-ribosyltransferases and essential cell signaling pathways controls cellular responses. Flurina Boehi, et al. Cell Discov. 2021;7:104. PMC8560908, F5
Text mining of the figure suggests these Homo sapiens genes: GSK3B, PARP2, PARP3, PARP1, PHLPP1, SIRT1, PDK1, TSC1, FOXO1
Text mining of the figure suggests these Mus musculus genes: Gsk3b, Parp2, Parp3, Parp1, Phlpp1, Sirt1, Pdk1, Tsc1, Foxo1

Caption: Positive regulations of AKT signaling by ARTD family members are depicted in green, while negative effects of ARTDs on the signaling pathway are shown in red. Solid lines indicate the contribution of ADP-ribosylation or competition for substrate in the regulation of AKT signaling. In case the contribution of ADP-ribosylation was not described or the protein itself rather than its enzymatic activity is involved in the regulation, the interactions are represented by dashed lines.
